Type: protein
Organism: Homo sapiens

Targets:
1. [this protein] up-regulates the activity of GNA14 by binding. PMID 31160049
2. [this protein] up-regulates the activity of GNAI1 by binding. PMID 31160049
3. [this protein] up-regulates the activity of GNAI3 by binding. PMID 31160049
4. [this protein] up-regulates the activity of GNAL by binding. PMID 31160049
5. [this protein] up-regulates the activity of GNAO1 by binding. PMID 31160049
6. [this protein] up-regulates the activity of GNAQ by binding. PMID 31160049
7. [this protein] up-regulates the activity of GNAS by binding. PMID 31160049
8. [this protein] up-regulates the activity of GNAZ by binding. PMID 31160049

Regulator: GPR119
Identifier: Q8TDV5
Protein name: Glucose-dependent insulinotropic receptor